# Daclatasvir
KEGG drug group DG01669

[Class]
  Antiviral
  DG03198  Anti-HCV agent
  DG01999  HCV NS5A inhibitor
  Metabolizing enzyme substrate
  DG01633  CYP3A/CYP3A4 substrate
  DG02913  CYP3A4 substrate
  Metabolizing enzyme inhibitor
  DG02852  CYP3A/CYP3A4 inhibitor
  DG02887  UGT1A1 inhibitor
  Transporter substrate
  DG01665  ABCB1 substrate

[Members]
  D10065  Daclatasvir (USAN)
  D10105  Daclatasvir dihydrochloride (USAN); Daclatasvir hydrochloride (JAN)

[Comment]
  ATC code: J05AP07
